Trace metal homeostasis (Cu, Zn, Ni, Mn, Mo)

Organism: Bacillus subtilis 168
Source: SubtiWiki functional category

Genes and their functions:
- copA (BSU_33500): copper export, detoxification
   product: copper transporting ATPase
   reaction: ATP + Cu+ + H2O => ADP + Cu+ + H+ + phosphate (according to UniProt)
   localization: cell membrane (according to Swiss-Prot)
- copZ (BSU_33510): resistance to copper
   product: copper transport protein, metallochaperone
   reaction: transfers Cu(I) to copA [PMID 28078344]
   cofactors: carries a tetranuclear Cu(I) cluster (as [Cu4(S-Cys)4(N-His)2] cluster) [PMID 19746989]
   localization: cytoplasm (according to Swiss-Prot)
- csoR (BSU_33520): control of copper homeostasis
   product: transcription repressor
   effectors: Cu(I) ions cause release of CsoR from its operator sites
- ycnI (BSU_03940): copper homeostasis
   product: copper-binding protein
   reaction: binds a Cu2+ ion [PMID 40669668, 34400169]
   localization: cell membrane [PMID 30602489]
- ycnJ (BSU_03950): uptake of copper
   product: copper transporter
   reaction: uptake of copper [PMID 40669668, 19168619]
   localization: cell membrane [PMID 19168619]
- ycnK (BSU_03960): regulation of copper uptake
   product: transcription repressor, DeoR family
   reaction: repression of ycnK-ycnJ-ycnI expression in the presence of excess copper [PMID 22904286, 19168619]
   cofactors: copper acts as corepressor [PMID 19168619]
- yhjQ (BSU_10600): delivery of copper to laccase
   product: copper storage protein
   reaction: binding of Cu(I) ions (up to 80 ions per tetramer) to prevent copper toxicity [PMID 27991525]
- meeF (BSU_02920): resistance to Mn2+ intoxication, co-translocational metalation of Mn2+-dependent membrane and extracellular enzymes
   product: manganese resistance protein
   reaction: co-translocational metalation of Mn2+-dependent membrane and extracellular enzymes [PMID 37794032]
   localization: cell membrane [PMID 18763711]
- meeY (BSU_13440): resistance to Mn2+ intoxication, co-translocational metalation of Mn2+-dependent membrane and extracellular enzymes
   product: manganese resistance protein
   reaction: co-translocational metalation of Mn2+-dependent membrane and extracellular enzymes [PMID 37794032]
   localization: cell membrane [PMID 37794032]
- mneP (BSU_05470): Mn(II) export
   product: manganese (II) efflux pump
   reaction: efflux of Mn(II) [PMID 27748968]; efflux of iron [PMID 36748638]
   localization: cell membrane (according to UniProt)
- mneS (BSU_06320): Mn(II) export
   product: manganese (II) efflux pump
   reaction: efflux of Mn(II) [PMID 27748968]; efflux of iron [PMID 36748638]
   localization: cell membrane (according to UniProt)
- mntA (BSU_30770): manganese uptake
   product: manganese ABC transporter (binding protein)
   localization: cell membrane (according to Swiss-Prot),  extracellular lipoprotein (signal peptide) [PMID 18957862]
- mntB (BSU_30760): manganese uptake
   product: manganese ABC transporter (ATP-binding protein)
   localization: cell membrane (according to UniProt)
- mntC (BSU_30750): manganese uptake
   product: manganese ABC transporter (membrane protein)
   localization: cell membrane (according to UniProt)
- mntD (BSU_30740): manganese uptake
   product: manganese ABC transporter (permease)
   localization: cell membrane (according to UniProt)
- mntH (BSU_04360): manganese uptake
   product: manganese transporter (proton symport))
   reaction: uptake of Mn2+
   localization: cell membrane (according to UniProt)
- mntR (BSU_24520): regulation of manganese transport
   product: transcriptional regulator (DtxR family)
   reaction: dual regulatory protein, responds to heightened Mn(2+) availability by repressing the expression of uptake transporters and activating the expression of efflux proteins [PMID 40044701]
   cofactors: Mn2+ acts as co-repressor/ co-activator (according to [PMID 20408793])
   effectors: Mn2+ ions facilitate DNA binding and thus repression or activation of the genes of the MntR regulon [PMID 36674477]
- ywlD (BSU_36940): unknown
   product: putative Mn2+ efflux pump
   localization: cell membrane (according to UniProt)
- czcD (BSU_26650): cation efflux, resistence against Zn, Cu, Co, Ni
   product: cation exporter (antiporter)
   reaction: antiport of cytoplasmic Zn2+ in exchange for extracellular K+ and H+ [PMID 12100555]
   localization: cell membrane (according to Swiss-Prot)
- czrA (BSU_19120): regulation of resistance against toxic metal cations
   product: transcriptional repressor (ArsR family)
   effectors: DNA-binding activity of CzrA is inactivated by high concentrations of toxic metal ions (induction)
- zagA (BSU_03360): supply of zinc from rpmE to folE
   product: ZTP activated GTPase A
   reaction: has GTPase and ZTPase activity [PMID 31132310]; mobilization of zinc from rpmE (after insertion of rpmEB into the ribosome), to provide it to folE [PMID 31132310]; the interaction with FolE facilitates the supply of zinc to folE under conditions of zinc limitation [PMID 31132310]
   effectors: ZTP (stimulates interaction with folE) reference
   kinetics: KM for GTP: 40 µM [PMID 31132310]; KM for ZTP: 36 µM [PMID 31132310]
   modification: phosphorylated on Arg-58 [PMID 22517742]
   localization: membrane associated [PMID 18763711]
- zinT (BSU_26830): zinc-binding protein
   product: zinc uptake
   localization: extracellular (signal peptide) [PMID 18957862]
- znuA (BSU_02850): zinc uptake
   product: ABC transporter for zinc (binding protein)
   localization: inner spore membrane [PMID 30602489, 26731423]
- znuB (BSU_02870): zinc uptake
   product: ABC transporter for zinc (permease)
   localization: cell membrane (according to UniProt)
- znuC (BSU_02860): zinc uptake
   product: ABC transporter for zinc (ATP-binding protein)
   EC: 3.6.3.-
   localization: cell membrane (according to UniProt)
- zur (BSU_25100): regulation of zinc homeostasis(zagA, znuA-znuC-znuB)
   product: transcriptional repressor (Fur family)
   effectors: sequential binding of zinc (two atoms per monomer) results in the activation of Zur dimer and thus in repression of the genes of the Zur regulon [PMID 21821657]; zinc binding is negatively co-operative resulting in step-wise induction of the genes of the Zur regulon upon zinc depletion [PMID 27561249]
   modification: phosphorylated on ser/ thr/ tyr [PMID 16493705]
   localization: information on binding sites can be found in the PRODORIC2 database
- czcO (BSU_26640): resistance to toxic metal ions
- yvgL (BSU_33380): unknown
   product: ABC transporter (binding protein)
   localization: cell membrane (according to UniProt)
- yvgM (BSU_33390): unknown
   product: ABC transporter (permease)
   localization: cell membrane (according to UniProt)

Parent categories: Cellular processes > Homeostasis

Sub-categories: Copper; Zinc; Trace metals/ Other; Manganese
